# Rex regulon

Organism: Streptococcus gallolyticus UCN34
Source: RegPrecise 3
Regulator type: Transcription factor
Regulation mode: repressor
Size: 6 genes in 6 operons
Method: comparative genomics reconstruction; positions are relative to the first gene's start codon

Regulated operons:
- adhE. Sites: TTGTAATAAAAATGAAAA at -260 (score 4.2); TTGAAAAAAGTTTAATAT at -216 (score 4.3); TGGTGAAGAATATCACAA at -195 (score 4.7). Genes: adhE (GALLO_0220): Alcohol dehydrogenase (EC 1.1.1.1), Fe-dependent; Acetaldehyde dehydrogenase (EC 1.2.1.10).
- eno. Site: GTGTAAAAATATTAAAAA at -38 (score 4.4). Genes: eno (GALLO_1458): Enolase (EC 4.2.1.11).
- pgk. Sites: TTGTAAAATGATACAGAA at -137 (score 4.4); TTGTGATATAATTAGCAT at -47 (score 4.5). Genes: pgk (GALLO_1995): Phosphoglycerate kinase (EC 2.7.2.3).
- ldh. Site: TTTTCAAAGTTTTTACAA at -106 (score 4). Genes: ldh (GALLO_1129): L-lactate dehydrogenase (EC 1.1.1.27).
- ldh. Site: TTATTATACAATTCCAAA at -85 (score 3.8). Genes: ldh (GALLO_2034): L-lactate dehydrogenase (EC 1.1.1.27).
- fba. Site: TTGTGATAAAATGTACGT at -60 (score 4.2). Genes: fba (GALLO_0255): Fructose-bisphosphate aldolase class II (EC 4.1.2.13).

Biological process: Energy metabolism
Effector: NADH
Regulator family: Rex
Regulator locus tag: GALLO_1010
Regulog: Rex - Streptococcaceae
